Ortholog: thermolysin
KEGG ortholog K08603
Symbol: npr
EC: 3.4.24.27

[Functional classification]
  KEGG Orthology (KO) > Brite Hierarchies > Protein families: metabolism > Peptidases and inhibitors
  KEGG Orthology (KO) > Brite Hierarchies > Protein families: genetic information processing > Chaperones and folding catalysts
  Enzymes > 3. Hydrolases > 3.4  Acting on peptide bonds (peptidases) > 3.4.24  Metalloendopeptidases > 3.4.24.27  thermolysin
  Peptidases and inhibitors > Metallo peptidases > Family M4: thermolysin family
  Chaperones and folding catalysts > Intramolecular chaperones > Other peptidases

[Cross-references]
  COG: COG3227

[References]
  Latt SA et al. Thermolysin: a zinc metalloenzyme. Biochem Biophys Res Commun 37:333-9 (1969) PMID:5823940
